Ubiquinone biosynthesis in Francisella tularensis subsp. holarctica (strain OSU18)

Class: Cofactor biosynthesis

Member: 3-demethoxyubiquinol 3-hydroxylase, gene coq7 (FTH_0968), UniProt Q0BM15, EC 1.14.99.60
  a 5-methoxy-2-methyl-3-(all-trans-polyprenyl)benzene-1,4-diol + AH2 + O2 = a 3-demethylubiquinol + A + H2O [RHEA:50908]
  Cofactors: Fe cation
  Location: Cell membrane; Peripheral membrane protein
  Function: Catalyzes the hydroxylation of 2-nonaprenyl-3-methyl-6-methoxy-1,4-benzoquinol during ubiquinone biosynthesis.
  Evidence for the pathway: by sequence model
Member: 4-hydroxybenzoate octaprenyltransferase, gene ubiA (FTH_0350), UniProt Q0BNI0, EC 2.5.1.39
  all-trans-octaprenyl diphosphate + 4-hydroxybenzoate = 4-hydroxy-3-(all-trans-octaprenyl)benzoate + diphosphate [RHEA:27782]
  Cofactors: Mg(2+)
  Location: Cell inner membrane; Multi-pass membrane protein
  Evidence for the pathway: by sequence model
Member: Ubiquinone/menaquinone biosynthesis C-methyltransferase UbiE, gene ubiE (FTH_0397), UniProt Q0BNE2, EC 2.1.1.163, 2.1.1.201
  a 2-demethylmenaquinol + S-adenosyl-L-methionine = a menaquinol + S-adenosyl-L-homocysteine + H(+) [RHEA:42640]
  a 2-methoxy-6-(all-trans-polyprenyl)benzene-1,4-diol + S-adenosyl-L-methionine = a 5-methoxy-2-methyl-3-(all-trans-polyprenyl)benzene-1,4-diol + S-adenosyl-L-homocysteine + H(+) [RHEA:28286]
  Function: Methyltransferase required for the conversion of demethylmenaquinol (DMKH2) to menaquinol (MKH2) and the conversion of 2-polyprenyl-6-methoxy-1,4-benzoquinol (DDMQH2) to 2-polyprenyl-3-methyl-6-methoxy-1,4-benzoquinol (DMQH2).
  Evidence for the pathway: by sequence model
